L-2-Lysophosphatidylethanolamine (cpd12547) in ModelSEED biochemistry

formula C6H13NO7PR, charge 0, mass 479.0; SMILES *C(=O)OC[C@@H](O)COP(=O)([O-])OCC[NH3+]

Synonyms: 1-Acyl-sn-glycero-3-phosphoethanolamine

KEGG C04438; BiGG 1agpe180

Formed in:
- H2O + Phosphatidylethanolamine <=> Carboxylic acid + L-2-Lysophosphatidylethanolamine (rxn06088, EC 3.1.1.4)
- CoA + Phosphatidylethanolamine <=> Acyl-CoA + L-2-Lysophosphatidylethanolamine (rxn06706, EC 2.3.1.23)
- H2O + phosphatidylethanolamine dioctadecanoyl <=> 3 H+ + ocdca + L-2-Lysophosphatidylethanolamine (rxn09156, EC 3.1.1.4)
- H2O + phosphatidylethanolamine dioctadec-11-enoyl <=> H+ + L-2-Lysophosphatidylethanolamine + octadecenoate (rxn09157, EC 3.1.1.4)
- H2O + phosphatidylethanolamine (18:0/18:1(9Z)) <=> H+ + L-2-Lysophosphatidylethanolamine + octadecenoate (18:1(9Z)) (rxn35183)
- H2O + phosphatidylethanolamine (18:0/18:2(9Z,12Z)) <=> H+ + L-2-Lysophosphatidylethanolamine + linoleic acid (all cis C18:2) n-6 (rxn35184)
- H2O + phosphatidylethanolamine (18:0/18:3(5Z,9Z,12Z)) <=> H+ + L-2-Lysophosphatidylethanolamine + pinolenic acid (18:3(5Z,9Z,12Z)) (rxn35185)
- H2O + phosphatidylethanolamine (18:0/18:4(5Z,9Z,12Z,15Z)) <=> L-2-Lysophosphatidylethanolamine + coniferonic acid (18:4(5Z,9Z,12Z,15Z)) (rxn35186)
- H2O + Phosphatidylethanolamine <=> L-2-Lysophosphatidylethanolamine + Fatty acid (rxn39320)
Consumed in:
- H2O + L-2-Lysophosphatidylethanolamine <=> Carboxylic acid + Glycerophosphoethanolamine (rxn06375, EC 3.1.1.5)
- H2O + H+ + L-2-Lysophosphatidylethanolamine <=> Glycerophosphoethanolamine + ocdca (rxn08808, EC 3.1.1.5)
- H2O + L-2-Lysophosphatidylethanolamine <=> H+ + Glycerophosphoethanolamine + octadecenoate (rxn08809, EC 3.1.1.5)
- Oleoyl-CoA + L-2-Lysophosphatidylethanolamine <=> CoA + phosphatidylethanolamine (18:0/18:1(9Z)) (rxn35142)
- L-2-Lysophosphatidylethanolamine + linoleic coenzyme A <=> CoA + phosphatidylethanolamine (18:0/18:2(9Z,12Z)) (rxn35143)
- L-2-Lysophosphatidylethanolamine + pinolenyl-coa <=> CoA + phosphatidylethanolamine (18:0/18:3(5Z,9Z,12Z)) (rxn35144)
- L-2-Lysophosphatidylethanolamine + coniferonyl-coa <=> CoA + phosphatidylethanolamine (18:0/18:4(5Z,9Z,12Z,15Z)) (rxn35145)
- H2O + L-2-Lysophosphatidylethanolamine <=> Glycerophosphoethanolamine + Fatty acid (rxn39398)